pals2b (ZFIN:ZDB-GENE-040426-775)
GO-CAM causal activity model. Organism: Danio rerio.

Annotated activities:
- pals2b acts causally upstream of or within retina development in camera-type eye [mutant phenotype: PMID 30924555]
- pals2b acts causally upstream of or within glial cell development [mutant phenotype: PMID 30924555]